Curated chemical-gene interactions, Comparative Toxicogenomics Database
Organism: Homo sapiens

The compound results in increased expression of protein:
- S100B, UCHL1 (PMID 28117141)

Compound: polysaccharide-K (MeSH C010770)
